Regulated entity: HOXA9
Type: protein
Organism: Homo sapiens
Identifier: P31269
Protein name: Homeobox protein Hox-A9

Curated causal relations that act on it:
AEP complex (complex: AFF1, MLLT1, AFF4, P-TEFb) increases the expression of HOXA9 (indirect).
  Evidence (PMID 20854876; Homo sapiens): Inhibition of EAP components pTEFb and Dot1l show that both contribute significantly to activation of Hoxa9 and Meis1 expression. EAP is dynamically associated with the Hoxa9 and Meis1 loci in hematopoietic cells and rapidly dissociates during induction of differentiation. In the presence of MLL fusion proteins, its dissociation is prevented.

MEN1 (Menin) increases the expression of HOXA9 by methylation.
  Evidence (PMID 16415155; Homo sapiens, myeloid progenitor cell): Men1 excision causes reduction of Hoxa9 expression, colony formation by hematopoietic progenitors, and the peripheral white blood cell count. Menin directly activates Hoxa9 expression, at least in part, by binding to the Hoxa9 locus, facilitating methylation of H3K4, and recruiting the methylated H3K4 binding protein chd1 to the locus.

PRMT5 (Protein arginine N-methyltransferase 5) up-regulates the activity of HOXA9 by methylation at Arg140 (KPEPLSArRGDCPTL).
  Evidence (PMID 22269951; Homo sapiens, HEK-293 cell): Hoxa9 methylation by prmt5 is essential for endothelial cell expression of leukocyte adhesion molecules. / prmt5 is a critical coactivator component in a newly defined, hoxa9-containing transcription complex./ Hoxa9 is methylated on arg140 by prmt5.

DOT1L (Histone-lysine N-methyltransferase, H3 lysine-79 specific) increases the expression of HOXA9 by transcriptional regulation (indirect).
  Evidence (PMID 20854876; Homo sapiens): Inhibition of EAP components pTEFb and Dot1l show that both contribute significantly to activation of Hoxa9 and Meis1 expression. EAP is dynamically associated with the Hoxa9 and Meis1 loci in hematopoietic cells and rapidly dissociates during induction of differentiation. In the presence of MLL fusion proteins, its dissociation is prevented.

KDM6A (Lysine-specific demethylase 6A) increases the expression of HOXA9 by transcriptional regulation.
  Evidence (PMID 24561908; Homo sapiens): Evidence for direct involvement of UTX in regulation of HOX gene activity was demonstrated through UTX knockdown experiments in HEK293T cells in which loss of UTX induced transcriptional repression of HOXA and HOXC clusters.

MLL-ENL (fusion protein) increases the expression of HOXA9 by transcriptional regulation (indirect).
  Evidence (PMID 14701735; Homo sapiens): Here we demonstrate that MLL-ENL immortalizes cells mainly through inducing a reversible block on myeloid differentiation that is dependent on upregulation of Hoxa9 and Meis1 and that enforced expression of these two genes is sufficient to substitute for MLL-ENL function.

SALL4 (Sal-like protein 4) increases the expression of HOXA9 by transcriptional regulation (indirect).
  Evidence (PMID 24051379; Homo sapiens, acute myeloid leukemia cell line): In primary human AML cells, downregulation of SALL4 led to decreased HOXA9 expression and enhanced apoptosis. We found that SALL4 bound a specific region of the HOXA9 promoter in leukemic cells. SALL4 overexpression led to enhanced binding of histone activation markers at the HOXA9 promoter region, as well as increased HOXA9 expression in these cells.

SETBP1 (SET-binding protein) increases the expression of HOXA9 by transcriptional regulation (indirect).
  Evidence (PMID 22566606; Homo sapiens, leukemia cell): Setbp1 activates hoxa9 and hoxa10 expression in myeloid progenitors

TET1 (Methylcytosine dioxygenase TET1) increases the expression of HOXA9 by transcriptional regulation.
  Evidence (PMID 27708339; Homo sapiens): Furthermore, TET1 catalytic domain possessed demethylase activity in cancer cells, being able to inhibit the CpG methylation of tumor suppressor gene (TSG) promoters and reactivate their expression, such as SLIT2, ZNF382 and HOXA9.

ASXL1 (Polycomb group protein ASXL1) represses the expression of HOXA9 by transcriptional regulation (indirect).
  Evidence (PMID 22897849; Homo sapiens): ASXL1 siRNA in human primary CD34+ cells form cord blood results in upregulation of HOXA5 and HOXA9 with ASXL1 knockdown (KD) as revealed by quantitative real-time PCR

BCOR (BCL-6 corepressor) represses the expression of HOXA9 by transcriptional regulation (indirect).
  Evidence (PMID 26847029; Mus musculus): Importantly, our results showed that BCOR is a repressor of HoxA cluster of genes (HoxA5, HoxA7 and HoxA9) in myeloid cells. Knock-down of HoxA5, HoxA7 and HoxA9 significantly decreased the clonogenic growth of Bcor mutant and wild type cells, demonstrating the Hox genes, as targets of BCOR, played an important role in mediating BCOR's function in regulating myeloid cell proliferation.

DNMT3A (DNA (cytosine-5)-methyltransferase 3A) represses the expression of HOXA9 by transcriptional regulation (indirect).
  Evidence (PMID 24280869; Homo sapiens): HOXA9 is significantly upregulated in both categories of DNMT3A modifications and this has been associated with poor prognosis in AML before (Figure 3d). In fact, almost the entire HOXA and HOXB cluster were significantly upregulated in AML samples with either epimutation or mutation in DNMT3A.

EZH2 (Histone-lysine N-methyltransferase EZH2) represses the expression of HOXA9 by transcriptional regulation.
  Evidence (PMID 20565746; Homo sapiens): These data support the proposed regulatory impact of particular PRC2-proteins in expression of HOXA9 and HOXA10 in NK/T-cells. In mammalian cells knockdown of PRC2 components EZH2 or PHF1 led to upregulated HOXA gene expression.

NPM1 (Nucleophosmin) represses the expression of HOXA9 by transcriptional regulation.
  Evidence (PMID 30205049; Homo sapiens): In AML cells, NPM1 mutations result in abnormal cytoplasmic localization of the mutant protein (NPM1c); however, it is unknown whether NPM1c is required to maintain the leukemic state. Here, we show that loss of NPM1c from the cytoplasm, either through nuclear relocalization or targeted degradation, results in immediate downregulation of homeobox (HOX) genes followed by differentiation.

PHF1 (PHD finger protein 1) represses the expression of HOXA9 by transcriptional regulation.
  Evidence (PMID 20565746; Homo sapiens): These data support the proposed regulatory impact of particular PRC2-proteins in expression of HOXA9 and HOXA10 in NK/T-cells. In mammalian cells knockdown of PRC2 components EZH2 or PHF1 led to upregulated HOXA gene expression.

Polycomb repressive complex 2 (complex: EED, RBBP4, SUZ12, EZH2, AEBP2) represses the expression of HOXA9 by transcriptional regulation (indirect).
  Evidence (PMID 20565746; Homo sapiens): These data support the proposed regulatory impact of particular PRC2-proteins in expression of HOXA9 and HOXA10 in NK/T-cells. In mammalian cells knockdown of PRC2 components EZH2 or PHF1 led to upregulated HOXA gene expression.